Reaction: ATP + H2O + L-Glutamine + 5'-Phosphoribosyl-N-formylglycinamide <-> ADP + Phosphate + L-Glutamate + 2-(Formamido)-N1-(5'-phosphoribosyl)acetamidine (SABIO-RK)

Escherichia coli: phosphoribosylformylglycinamidine synthase (EC 6.3.5.3), purL (P15254). Source: Formylglycinamide ribonucleotide synthetase from Escherichia coli: cloning, sequencing, overproduction, isolation, and characterization (PMID 2659070).
  - 5'-Phosphoribosyl-N-formylglycinamide + H2O + L-Glutamine + ATP => 2-(Formamido)-N1-(5'-phosphoribosyl)acetamidine + ADP + L-Glutamate + Phosphate; rate law Substituted-enzyme mechanism; recombinant; 37 °C; Km(5'-Phosphoribosyl-N-formylglycinamide) 3e-05 M, Km(ATP) 5.1e-05 M, Km(L-Glutamine) 6.4e-05 M
  - H2O + ATP + 5'-Phosphoribosyl-N-formylglycinamide + L-Glutamine => Phosphate + L-Glutamate + 2-(Formamido)-N1-(5'-phosphoribosyl)acetamidine + ADP; rate law Competitive product inhibition; recombinant; 37 °C; concentration(ATP) 0.000106 M, Km(L-Glutamine) 6.4e-05 M, Ki(L-Glutamate) 0.0016 ± 0.00016 M, concentration(5'-Phosphoribosyl-N-formylglycinamide) 7.2e-05 M
  - L-Glutamine + 5'-Phosphoribosyl-N-formylglycinamide + H2O + ATP => 2-(Formamido)-N1-(5'-phosphoribosyl)acetamidine + L-Glutamate + Phosphate + ADP; rate law Noncompetitive product inhibition; recombinant; 37 °C; Ki(L-Glutamate) 0.052 ± 0.0099 M, Km(5'-Phosphoribosyl-N-formylglycinamide) 3e-05 M, concentration(L-Glutamine) 8.8e-05 M, Ki(L-Glutamate) 0.013 ± 0.0018 M, concentration(ATP) 0.000106 M
  - ATP + 5'-Phosphoribosyl-N-formylglycinamide + L-Glutamine + H2O => 2-(Formamido)-N1-(5'-phosphoribosyl)acetamidine + Phosphate + ADP + L-Glutamate; rate law Noncompetitive product inhibition; recombinant; 37 °C; Km(ATP) 5.1e-05 M, Ki(L-Glutamate) 0.016 ± 0.0021 M, concentration(L-Glutamine) 8.8e-05 M, concentration(5'-Phosphoribosyl-N-formylglycinamide) 7.2e-05 M, Ki(L-Glutamate) 0.021 ± 0.0053 M
  - ATP + L-Glutamine + 5'-Phosphoribosyl-N-formylglycinamide + H2O => Phosphate + 2-(Formamido)-N1-(5'-phosphoribosyl)acetamidine + L-Glutamate + ADP; inhibited by L-Albizziine; rate law Competitive inhibition; recombinant; 37 °C; Km(L-Glutamine) 6.4e-05 M, concentration(ATP) 0.000101 M, Ki(L-Albizziine) 0.0089 ± 0.00069 M, concentration(5'-Phosphoribosyl-N-formylglycinamide) 8.9e-05 M
  - H2O + ATP + 5'-Phosphoribosyl-N-formylglycinamide + L-Glutamine => ADP + L-Glutamate + Phosphate + 2-(Formamido)-N1-(5'-phosphoribosyl)acetamidine; inhibited by L-Albizziine; rate law Noncompetitive inhibition; recombinant; 37 °C; concentration(ATP) 0.000139 M, Ki(L-Albizziine) 0.023 ± 0.0062 M, Ki(L-Albizziine) 0.015 ± 0.0047 M, concentration(L-Glutamine) 0.00011 M, Km(5'-Phosphoribosyl-N-formylglycinamide) 30
  - H2O + L-Glutamine + ATP + 5'-Phosphoribosyl-N-formylglycinamide => 2-(Formamido)-N1-(5'-phosphoribosyl)acetamidine + L-Glutamate + Phosphate + ADP; inhibited by L-Albizziine; rate law Noncompetitive inhibition; recombinant; 37 °C; concentration(5'-Phosphoribosyl-N-formylglycinamide) 8.9e-05 M, concentration(L-Glutamine) 0.00011 M, Ki(L-Albizziine) 0.018 ± 0.0016 M, Km(ATP) 5.1e-05 M, Ki(L-Albizziine) 0.013 ± 0.002 M
  - H2O + L-Glutamine + ATP + 5'-Phosphoribosyl-N-formylglycinamide => Phosphate + L-Glutamate + ADP + 2-(Formamido)-N1-(5'-phosphoribosyl)acetamidine; inhibited by beta,gamma-Methylene ATP; rate law Noncompetitive inhibition; recombinant; 37 °C; concentration(L-Glutamine) 0.000138 M, Ki(beta,gamma-Methylene ATP) 0.0064 ± 0.0018 M, concentration(ATP) 0.000134 M, Km(5'-Phosphoribosyl-N-formylglycinamide) 3e-05 M, Ki(beta,gamma-Methylene ATP) 0.002 ± 0.00037 M
  - L-Glutamine + ATP + H2O + 5'-Phosphoribosyl-N-formylglycinamide => ADP + Phosphate + L-Glutamate + 2-(Formamido)-N1-(5'-phosphoribosyl)acetamidine; inhibited by beta,gamma-Methylene ATP; rate law Competitive inhibition; recombinant; 37 °C; concentration(L-Glutamine) 0.000138 M, concentration(5'-Phosphoribosyl-N-formylglycinamide) 7.2e-05 M, Ki(beta,gamma-Methylene ATP) 6.6e-05 ± 5e-06 M, Km(ATP) 5.1e-05 M
  - ATP + H2O + L-Glutamine + 5'-Phosphoribosyl-N-formylglycinamide => ADP + L-Glutamate + 2-(Formamido)-N1-(5'-phosphoribosyl)acetamidine + Phosphate; inhibited by beta,gamma-Methylene ATP; rate law Uncompetitive inhibition; recombinant; 37 °C; concentration(ATP) 0.000134 M, Ki(beta,gamma-Methylene ATP) 0.0022 ± 0.0001 M, Km(L-Glutamine) 6.4e-05 M, concentration(5'-Phosphoribosyl-N-formylglycinamide) 7.2e-05 M